1-hydroxy-2-phosphorylethylphosphonate (cpd23663) in ModelSEED biochemistry

formula C2H5O8P2, charge -3, mass 222.0; SMILES O=P([O-])([O-])OCC(O)P(=O)([O-])O; InChIKey UCAULRBMUYBLIK-UHFFFAOYSA-K

Synonyms: HP-EP

MetaCyc CPD-12969

Formed in:
- ATP + 1,2-dihydroxyethylphosphonate <=> ADP + H+ + 1-hydroxy-2-phosphorylethylphosphonate (rxn22309, EC 2.7.1.-)
- NADH + 2 H+ + 1-keto-2-phosphorylethylphosphonate => NAD + 1-hydroxy-2-phosphorylethylphosphonate (rxn22311, EC 1.1.1.-)